Thermodynamics of the reactions of (deoxy)nucleoside-phosphate kinase (EC 2.7.4.13), NIST TECRDB

ATP(aq) + dTMP(aq) = ADP(aq) + dTDP(aq)
  Bessman M.J.; Herriott S.T.; Van Bibber Orr M.J.; J. Biol. Chem.; 240 439 (1965). Method: radioactivity and spectrophotometry. Buffer: Tris (0.08 mol dm-3) + HCl.
  - K' 1.4, T 310.15 K, pH 7.4, rating C